Cell cycle pathway
Potential therapeutic mechanism of genistein in breast cancer involves inhibition of cell cycle regulation. LING ZHANG, et al. Mol Med Rep. 2015 Mar;11(3):1820-1826. PMC4270317, Figure 5

Cell cycle pathway. Red markers represent the differentially expressed genes included in the overlapping network.

Possible Homo sapiens genes, matched automatically to the figure's text: F5, MALL, BUB1, BUB3, CDK7, CDK2, FAP
